Mothers against decapentaplegic homolog 6 (gene SMAD6, UniProt O43541, HMDBP14504); also called MAD homolog 6, Mothers against DPP homolog 6, SMAD family member 6, SMAD 6, Smad6, hSMAD6

Organism: Homo sapiens
Specific function: Transforming growth factor-beta superfamily receptors signaling occurs through the Smad family of intracellular mediators. SMAD6 is an inhibitory Smad (i-Smad) that negatively regulates signaling downstream of type I transforming growth factor-beta (PubMed:9436979, PubMed:16951688, PubMed:22275001, PubMed:9759503, PubMed:10647776, PubMed:10708948, PubMed:10708949, PubMed:30848080). Acts as a mediator of TGF-beta and BMP anti-inflammatory activities. Suppresses IL1R-TLR signaling through its direct interaction with PEL1, preventing NF-kappa-B activation, nuclear transport and NF-kappa-B-mediated expression of proinflammatory genes (PubMed:16951688). Blocks the BMP-SMAD1 signaling pathway by competing with SMAD4 for receptor-activated SMAD1-binding (PubMed:9436979, PubMed:30848080). Binds to regulatory elements in target promoter regions (PubMed:16491121).
Domains: MH1 (PF03165), MH2 (PF03166)

Associated metabolites
TGF-beta

Pathways
TGF-beta signaling pathway (map04350)

Gene Ontology
Biological process: cell differentiation; response to lipopolysaccharide; negative regulation of cell proliferation; ureteric bud development; response to estrogen stimulus; negative regulation of apoptotic process; immune response; anatomical structure morphogenesis; negative regulation of ossification; negative regulation of transforming growth factor beta receptor signaling pathway; transforming growth factor beta receptor signaling pathway; fat cell differentiation; negative regulation of osteoblast differentiation; negative regulation of SMAD protein complex assembly; BMP signaling pathway; coronary vasculature development; positive regulation of pri-miRNA transcription by RNA polymerase II; aorta development; cell-substrate adhesion; negative regulation of BMP signaling pathway; ventricular septum development; SMAD protein signal transduction; aortic valve morphogenesis; outflow tract septum morphogenesis; negative regulation of pathway-restricted SMAD protein phosphorylation; response to laminar fluid shear stress; pulmonary valve morphogenesis; mitral valve morphogenesis; zygotic specification of dorsal/ventral axis
Cellular component: cytosol; cytoplasm; nucleus; Golgi apparatus; nucleoplasm; chromatin; nuclear body; protein-containing complex; heteromeric SMAD protein complex
Molecular function: metal ion binding; identical protein binding; chromatin binding; ubiquitin protein ligase binding; transcription regulatory region sequence-specific DNA binding; co-SMAD binding; R-SMAD binding; type I transforming growth factor beta receptor binding; I-SMAD binding; transcription regulator inhibitor activity; type I activin receptor binding

References
PMID 15489334, PMID 8673135, PMID 9759503, PMID 10647776, PMID 10708948, PMID 10708949, PMID 9436979, PMID 9712726, PMID 10722652, PMID 11284962, PMID 11483516, PMID 14657019, PMID 16601693, PMID 16491121, PMID 16951688, PMID 22275001, PMID 23455153, PMID 31138930, PMID 30796334, PMID 30848080